gdf11 (ZFIN:ZDB-GENE-040427-2)
Organism: Danio rerio
Type: Gene Ontology causal activity model

Annotated activities:
- gdf11 acts causally upstream of or within anterior/posterior pattern specification [mutant phenotype: PMID 20692249]